Curated chemical-gene interactions, Comparative Toxicogenomics Database
Organism: Rattus norvegicus

Interactions in context:
- GGT1 protein affects the susceptibility to the compound (PMID 1678558)

Compound: 2-gluthionyl-3,5,6-trichloro-1,4-benzoquinone (MeSH C057105)
